Our working model
Overexpression of angiotensinogen downregulates aquaporin 1 expression via modulation of Nrf2–HO-1 pathway in renal proximal tubular cells of transgenic mice. Shiao-Ying Chang, et al. J Renin Angiotensin Aldosterone Syst. 2016 Jul-Sep;17(3):1470320316668737. PMC5843896, F7

Our working model. In brief, overexpression of the intrarenal angiotensinogen gene in RPTCs via elevated ROS generation mediates Nrf2 activation with an impaired Nrf2 translocation pattern. Angiotensinogen overexpression in RPTCs promotes and inhibits the phosphorylation of pGSK Y216 (active form) and pGSK S9 (inactive form), respectively. Consequently, nuclear export of Nrf2 activity is enhanced, resulting in the accumulation of Nrf2 in the cytosol, and decreased Nrf2 expression in nuclei, which fails to trigger HO-1 expression as a defence mechanism and subsequently diminishes AQP1 expression in RPTCs. Concomitantly, the depleted AQP1 expression through β-catenin-dependent signalling further contributes to intrarenal RAS-induced nephropathy and hypertension (via NHE3).

Possible Homo sapiens genes, matched automatically to the figure's text: AGT, KEAP1, CTNNB1, AQP1, GSK3B
Possible Mus musculus genes, matched automatically to the figure's text: Agt, Keap1, Ctnnb1, Aqp1, Gsk3b, 106821731
